Atp6v0d2: innate immunity interactions
Curated in InnateDB. Organism: Mus musculus.

- Stat4 interacts with Atp6v0d2 (transcriptional regulation; Atp6v0d2 dna). chromatin immunoprecipitation array, CD4-positive helper T cell, PMID 19710469